Text mining of the figure suggests these Homo sapiens genes: TOR1A, IL17C, SELENOS, SAA1, ECSIT, IL17RA, SERPINE2, ADAMTS1, SCARB1, IL1A, IL17F, COL6A1, TNF, PLAT, TIMP3, STAT3, INHBE, RELA, RALA, JUN, RIPK1, MAP2K4

Caption: Molecular network that may explain how the host pathway “IL6 Signaling” can be increased by COVID-19 infection. The SARS-CoV-2 proteins (represented with black 8-pointed icons) bind to and may affect the activity of host proteins (various shapes) leading to increases in IL6 Signaling. The orange color of the host proteins and host function indicate predicted increases of activity whereas the blue color represents predicted decreases in activity. The network was constructed using the QIAGEN Knowledge Graph and machine learning techniques as described herein
Paper: The Coronavirus Network Explorer: mining a large-scale knowledge graph for effects of SARS-CoV-2 on host cell function. Andreas Krämer, et al. BMC Bioinformatics. 2021;22:229. PMC8091149, F6
Pathway figure: Coronavirus Network Explorer: mining a large-scale knowledge graph for effects of SARS-CoV-2 on host cell function
